Compound: 4alpha-Formyl-4beta,14alpha-dimethyl-9beta,19-cyclo-5alpha-ergost-24(24(1))-en-3beta-ol
KEGG compound C22115

Properties:
Formula: C31H50O2
Exact mass: 454.3811
Mol weight: 454.73

Reactions:
4alpha-(Hydroxymethyl)-4beta,14alpha-dimethyl-9beta,19-cyclo-5alpha-ergost-24(24(1))-en-3beta-ol + 2 Ferrocytochrome b5 + Oxygen + 2 H+ <=> 4alpha-Formyl-4beta,14alpha-dimethyl-9beta,19-cyclo-5alpha-ergost-24(24(1))-en-3beta-ol + 2 Ferricytochrome b5 + 2 H2O (R12369, EC 1.14.18.10)
4alpha-Formyl-4beta,14alpha-dimethyl-9beta,19-cyclo-5alpha-ergost-24(24(1))-en-3beta-ol + 2 Ferrocytochrome b5 + Oxygen + 2 H+ <=> 3beta-Hydroxy-4beta,14alpha-dimethyl-9beta,19-cyclo-5alpha-ergost-24(24(1))-en-4alpha-carboxylate + 2 Ferricytochrome b5 + H2O (R12370, EC 1.14.18.10)

Cross-references:
PubChem: 405226307
